MNXR116535: reaction in the MetaNetX namespace

Reaction: phosphinomethylisomalate + Acceptor = CO2 + a reduced two electron carrier + Deamino-alpha-keto-demethylphosphinothricin
Not balanced or not checked.
Compounds:
- phosphinomethylisomalate (MNXM12659; chebi:131650), C5H6O7P, charge -3, SMILES O=C([O-])C(O)C(C[PH](=O)[O-])C(=O)[O-]
- Acceptor (MNXM8975; keggC:C00028)
- CO2 (MNXM13; chebi:16526), CO2, charge 0, SMILES O=C=O
- a reduced two electron carrier (MNXM36; metacycM:Donor-H2), H4*, charge 0, SMILES [H][*]([H])([H])[H]
- Deamino-alpha-keto-demethylphosphinothricin (MNXM7259; chebi:81404), C4H7O5P, charge 0, SMILES O=C(O)C(=O)CC[PH](=O)O
EC numbers: 4.1.1

The same reaction in each source database:
- MetaCyc RXN-10831: 3-(hydroxyphosphonoylmethyl)malate + an oxidized electron carrier + H+ => deamino alpha-keto demethylphosphinothricin + CO2 + a reduced two electron carrier
- ModelSEED rxn42855: H+ + Acceptor + phosphinomethylisomalate = CO2 + 4-(Hydroxyphosphinyl)-2-oxobutyric acid + Donor-H2
